Ortholog: fatty acid photodecarboxylase
KEGG ortholog K22464
Symbol: FAP
EC: 4.1.1.106

Reactions catalysed:
- Long-chain fatty acid + hn <=> Long-chain alkane + CO2 (R11915)

Functional classification:
- KEGG Orthology (KO) > Not Included in Pathway or Brite > Unclassified: metabolism > Enzymes with EC numbers
- Enzymes > 4. Lyases > 4.1  Carbon-carbon lyases > 4.1.1  Carboxy-lyases > 4.1.1.106  fatty acid photodecarboxylase

Cross-references:
- RN: R11915

References:
- Sorigue D et al. An algal photoenzyme converts fatty acids to hydrocarbons. Science 357:903-907 (2017) doi:10.1126/science.aan6349
